17-alpha-Hydroxyprogesterone
Gallus gallus, Comparative Toxicogenomics Database, MeSH D019326

Interactions in context:
- 17-alpha-Hydroxyprogesterone inhibits the reaction [[6-fluorotestosterone co-treated with Norgestrel] binds to and results in increased activity of AR protein] (PMID 33049310)
- 17-alpha-Hydroxyprogesterone binds to and results in increased activity of ESR1 protein (PMID 33049310)
